# NTRK2
Organism: Homo sapiens
Protein name: BDNF/NT-3 growth factors receptor

Ligands in cell-cell communication lists:
BDNF (Neurotrophic factor BDNF precursor form): listed by Baccin 2019 (via LIANA), CellCall (via LIANA), CellChatDB (via LIANA), CellChatDB v2, CellPhoneDB (via LIANA), CellPhoneDB v5, CellTalkDB, Cellinker (via LIANA), ConnectomeDB2025, EMBRACE (via LIANA), HPMR (via LIANA), LIANA consensus, LRdb, NicheNet v1, NicheNet v2, OmniPath ligrecextra, Pavlicev 2017, Qiao 2014, Ramilowski 2015, Raredon 2019, connectomeDB2020, iTALK; NT signalling; secreted signaling; Signaling by Brain-derived neurotrophic factor; ligand-receptor; secreted ligand; literature supported; stimulation; Neurotrophins; PMID 27908981, 7644540, 9312147, 7679912, 28679669, 1645620, 21849472, 9648856, 33606976, 11855816, 26740873, 26899129, 21651720, 23331499, 9775403
NTF3 (Neurotrophin-3): listed by Baccin 2019 (via LIANA), CellCall (via LIANA), CellChatDB (via LIANA), CellChatDB v2, CellPhoneDB (via LIANA), CellPhoneDB v5, CellTalkDB, Cellinker (via LIANA), ConnectomeDB2025, EMBRACE (via LIANA), LIANA consensus, LRdb, NicheNet v1, NicheNet v2, OmniPath ligrecextra, Pavlicev 2017, Qiao 2014, Ramilowski 2015, Raredon 2019, connectomeDB2020, iTALK; NT signalling; secreted signaling; Signaling by Neurotrophin; ligand-receptor; secreted ligand; literature supported; stimulation; Neurotrophins; PMID 27908981, 8621424
NTF4 (Neurotrophin-4): listed by Baccin 2019 (via LIANA), CellCall (via LIANA), CellChatDB (via LIANA), CellChatDB v2, CellPhoneDB (via LIANA), CellPhoneDB v5, CellTalkDB, Cellinker (via LIANA), ConnectomeDB2025, EMBRACE (via LIANA), LIANA consensus, LRdb, NicheNet v1, NicheNet v2, OmniPath ligrecextra, Pavlicev 2017, Qiao 2014, Ramilowski 2015, connectomeDB2020, iTALK; NT signalling; secreted signaling; Signaling by Neurotrophin; ligand-receptor; secreted ligand; literature supported; stimulation; PMID 27908981, 7679912, 11855816, 25241761, 29997244, 9775403, 11738045
NTN4 (Netrin-4): listed by CellChatDB v2, CellPhoneDB v5, OmniPath ligrecextra; Netrin signalling; cell-cell contact; Signaling by Netrin; ligand-receptor; PMID 34531526
ADCYAP1 (Pituitary adenylate cyclase-activating polypeptide): listed by NicheNet v1; predicted
Amitriptyline: listed by MetaLinksDB; metabolite binding; score 824; metabolite activation
Glycerol: listed by MetaLinksDB; metabolite binding; score 825
MAG (Myelin-associated glycoprotein): listed by NicheNet v1; predicted
NGFR (Tumor necrosis factor receptor superfamily member 16): listed by OmniPath ligrecextra; stimulation; PMID 9927421, 10207144, 1375038
Sulfate: listed by MetaLinksDB; metabolite binding; score 800
Sunitinib: listed by MetaLinksDB; metabolite binding; score 879; metabolite inhibition